naratriptan
Canis lupus familiaris, Comparative Toxicogenomics Database, MeSH C106783

Effects on cell and tissue processes:
- naratriptan results in increased vasoconstriction, in Carotid Arteries (PMID 9170336)
